carbamic acid
Mus musculus, Comparative Toxicogenomics Database, MeSH C070766

Interactions in context:
- [1-Methyl-3-isobutylxanthine co-treated with butylbenzyl phthalate co-treated with INS protein] results in increased abundance of carbamic acid analog (PMID 26820058)
- [1-Methyl-3-isobutylxanthine co-treated with Dexamethasone co-treated with INS protein] results in increased abundance of carbamic acid analog (PMID 26820058)
- SLC14A1 protein affects the transport of carbamic acid (PMID 17506977)
